Organism: Homo sapiens
Source: PhosphoSitePlus regulatory sites

Modified sites with a known effect (2):
- T606 phosphorylation: ILGNQMFtHYDRAHI | domain Clathrin | function: intracellular localization; phosphorylation | process: cell cycle regulation; carcinogenesis, induced; cell growth, induced | note: induces phosphorylation of Kiz | PMID 31272276
- Y1477 phosphorylation: LFITEEDyQALRTSI | domain Clathrin | function: molecular association, regulation; intracellular localization | protein binding: Syk (induced) | PMID 10089883; 19289168

Protein: CLTC (clathrin heavy chain)
Protein type: Motility/polarity/chemotaxis; Vesicle
UniProt: Q00610
